GMP biosynthesis in Helicobacter pylori (strain HPAG1)

Class: Purine metabolism

Sub-pathway: GMP from XMP (L-Gln route)
Step 1 of 1: GMP synthase [glutamine-hydrolyzing], gene guaA (HPAG1_0983), UniProt Q1CSM2, EC 6.3.5.2
  XMP + L-glutamine + ATP + H2O = GMP + L-glutamate + AMP + diphosphate + 2 H(+) [RHEA:11680]
  Function: Catalyzes the synthesis of GMP from XMP.
  Evidence for the pathway: by sequence model
